3,6-dinitrobenzopyrene
Homo sapiens, Comparative Toxicogenomics Database, MeSH C068923

Interactions in context:
- CYP1A1 protein results in increased metabolism of 3,6-dinitrobenzopyrene (PMID 19393727)
- CYP1A2 protein results in increased metabolism of 3,6-dinitrobenzopyrene (PMID 19393727)
- CYP3A4 protein results in increased metabolism of 3,6-dinitrobenzopyrene (PMID 19393727)
- NAT2 protein results in increased metabolism of 3,6-dinitrobenzopyrene (PMID 19393727)
